Complex: DNMT3A homodimer
Species: Homo sapiens
Database: CORUM
Description: Genetic imprinting, found in placental mammals, uses DNA methylation to yield gene expression that is dependent on the parent of origin. DNA methyltransferase 3a (Dnmt3a) and its regulatory factor, DNA methyltransferase 3-like protein (Dnmt3L), are both required for the de novo DNA methylation of imprinted genes in mammalian germ cells. Dnmt3a dimer indicated that two active sites are separated by about one DNA helical turn (PMID: 17713477).
Functions: DNA (cytosine-5-)-methyltransferase activity; DNA-methyltransferase activity; protein dimerization activity; DNA methyltransferase complex
Drugs: The two DNMT inhibitors azacitidine (5-Aza) and decitabine are hypomethylating agents (HMAs) currently approved for clinical use (PMID: 29301553). They are the most commonly used nucleoside agents in cancer. After cellular uptake, the first limiting step is the ATP-dependent phosphorylation of nucleosides to form monophosphorylated nucleotides. These monophosphorylated nucleotides are incorporated into DNA in the place of cytosine. Then, DNMTs recognize the azacytosine-guanine dinucleotide and catalyze the methylation reaction by forming a covalent bond with the cytosine ring. The covalent complex at C6 cannot be resolved through b-elimination, because of the presence of a nitrogen atom at position 5. Covalently trapped DNMTs are degraded, resulting in the depletion of cellular DNMTs. Decitabine can decrease DNMT1 and DNMT3A expression, reversing abnormal transcription activation, while azacitidine only targets DNMT1 (PMID: 34452630).
Cell line: human female germ cells; in vitro, human cDNA
Purification: gst pull down; chromatography technology; x-ray crystallography
Reference: PMID 17713477

Subunits (1):
- DNMT3A (DNA methyltransferase 3 alpha): DNA (cytosine-5)-methyltransferase 3A; 2 copies
